Syn mechanisms of action
GRP78 clustering at the cell surface of neurons transduces the action of exogenous alpha-synuclein. S Bellani, et al. Cell Death Differ. 2014 Dec;21(12):1971-1983. PMC4227148, Figure 8

Hypothetical model of Syn mechanisms of action. Wt intracellular Syn sequester actin monomer in a contest in which the severing protein cofilin 1 is active. Increased levels of extracellular Syn shift the balance of actin dynamics toward polymerization. This effect is achieved through the inactivation of cofilin 1 by phosphorylation, triggered by the clustering of GRP78 at the plasma membrane and activation of the depicted signaling pathway

Possible Homo sapiens genes, matched automatically to the figure's text: RAC1, PAK2, CFL2, PAK4, RAC3, DSTN, PAK1, RHOG, PAK5, LIMK1, HSPA5, RAC2, CFL1, PAK3, PAK6
